Wnt/Beta-catenin signaling pathway
β-Catenin: oncogenic role and therapeutic target in cervical cancer. Bingqi Wang, et al. Biol Res. 2020;53:33. PMC7405349, F3

Wnt/β-catenin signaling pathway. In the absence of the Wnt signal, free cytoplasmic β-catenin is recognized and recruited by the destruction complex, where CK1 and GSK3β phosphorylate it, thereby undergoes ubiquitination-dependent proteolysis. In the presence of Wnt ligands, Wnt signaling blocks the activity of the destruction complex, and subsequently, β-catenin accumulate. Increased levels of cytoplasmic β-catenin translocate into the nucleus, where it associates with DNA binding proteins from the TCF/LEF family and other co-transcription factors. β-Catenin-TCF/LEF transcription complex then drives the transcription of Wnt/β-catenin target genes
